# Protein export (eco03060)

Organism: Escherichia coli K-12 MG1655
Source: ECMDB

## Proteins
Lipoprotein signal peptidase (lspA, b0027, P00804); Membrane protein insertase YidC (yidC, b3705, P25714); Protein translocase subunit SecA (secA, b0098, P10408); Protein translocase subunit SecD (secD, b0408, P0AG90); Protein translocase subunit SecE (secE, b3981, P0AG96); Protein translocase subunit SecF (secF, b0409, P0AG93); Protein translocase subunit SecY (secY, b3300, P0AGA2); Protein-export membrane protein SecG (secG, b3175, P0AG99); Protein-export protein SecB (secB, b3609, P0AG86); Sec-independent protein translocase protein TatA (tatA, b3836, P69428); Sec-independent protein translocase protein TatB (tatB, b3838, P69425); Sec-independent protein translocase protein TatC (tatC, b3839, P69423); Sec-independent protein translocase protein TatE (tatE, b0627, P0A843); Secretion monitor (secM, b0097, P62395); Signal peptidase I (lepB, b2568, P00803); Signal recognition particle protein (ffh, b2610, P0AGD7); Signal recognition particle receptor FtsY (ftsY, b3464, P10121); UPF0092 membrane protein YajC (yajC, b0407, P0ADZ7)